MNXR175834: prekallikrein activator

Reaction: a factor XI (MNXM11541) = a factor XIa (MNXM11542)
Not balanced or not checked.
Compounds:
- a factor XI (MNXM11541; metacycM:Factor-XI)
- a factor XIa (MNXM11542; metacycM:Factor-XIa)
EC numbers: 3.4.21.38 (coagulation factor XIIa)

The same reaction in each source database:
- ModelSEED rxn21125 (prekallikrein activator; Hageman factor (activated); Hageman factor beta-fragment; Hageman factor fragment HFf; RXN-10789.c; activated beta; blood-coagulation factor XII; blood-coagulation factor XIIabeta; blood-coagulation factor XIIf; coagulation factor XIIa; kallikreinogen activator; prealbumin activator): Factor-XI = Factor-XIa
